astaxanthine
Mus musculus, Comparative Toxicogenomics Database, MeSH C005948

Astaxanthine results in decreased expression of mRNA:
- C1qa, Csprs, Ctss, Gfap, Pah, Skap2 (PMID 19555370)
- Il1b, Il6, Ptgs2 (PMID 21621527)

Astaxanthine results in increased expression of protein:
- Ifng, Il11, Tnf (PMID 33132140)
- Gja1 (PMID 16091010)
- Gpx4 (PMID 37648051)

Astaxanthine results in decreased expression of protein:
- Il1b, Tnf (PMID 21621527)
- Ins1 (PMID 33132140)

Interactions in context:
- astaxanthine inhibits the reaction [LEPR gene mutant form results in increased expression of AIFM1 mRNA] (PMID 16964424)
- astaxanthine inhibits the reaction [[Vehicle Emissions results in increased abundance of Particulate Matter] which results in decreased phosphorylation of AKT1 protein] (PMID 33008094)
- astaxanthine inhibits the reaction [LEPR gene mutant form results in increased expression of APP mRNA] (PMID 16964424)
- astaxanthine inhibits the reaction [[Vehicle Emissions results in increased abundance of Particulate Matter] which results in decreased expression of ARG1 mRNA] (PMID 33008094)
- astaxanthine inhibits the reaction [LEPR gene mutant form results in increased expression of CAT mRNA] (PMID 16964424)
- astaxanthine inhibits the reaction [LEPR gene mutant form results in increased expression of CNTD1 mRNA] (PMID 16964424)
- astaxanthine inhibits the reaction [LEPR gene mutant form results in increased expression of COX15 mRNA] (PMID 16964424)
- astaxanthine inhibits the reaction [LEPR gene mutant form results in increased expression of COX5A mRNA] (PMID 16964424)
- astaxanthine inhibits the reaction [LEPR gene mutant form results in increased expression of COX5B mRNA] (PMID 16964424)
- astaxanthine inhibits the reaction [LEPR gene mutant form results in increased expression of COX6B1 mRNA] (PMID 16964424)
- astaxanthine inhibits the reaction [LEPR gene mutant form results in increased expression of COX6C mRNA] (PMID 16964424)
- astaxanthine inhibits the reaction [LEPR gene mutant form results in increased expression of FOXO3 mRNA] (PMID 16964424)
- 2-chloro-5-nitrobenzanilide inhibits the reaction [astaxanthine results in increased expression of GJA1 protein] (PMID 16091010)
- astaxanthine promotes the reaction [4-(2-(5,6,7,8-tetrahydro-5,5,8,8-tetramethyl-2-naphthalenyl)-1-propenyl)benzoic acid results in increased expression of GJA1 protein] (PMID 16091010)
- astaxanthine inhibits the reaction [LEPR gene mutant form results in increased expression of GNA13 mRNA] (PMID 16964424)
- astaxanthine inhibits the reaction [LEPR gene mutant form results in increased expression of GPX3 mRNA] (PMID 16964424)
- astaxanthine inhibits the reaction [LEPR gene mutant form results in increased expression of GRN mRNA] (PMID 16964424)
- astaxanthine inhibits the reaction [LEPR gene mutant form results in increased expression of HMGB1 mRNA] (PMID 16964424)
- astaxanthine inhibits the reaction [[Vehicle Emissions results in increased abundance of Particulate Matter] which results in increased expression of HMOX1 mRNA] (PMID 33008094)
- astaxanthine inhibits the reaction [[Vehicle Emissions results in increased abundance of Particulate Matter] which results in increased expression of HMOX1 protein] (PMID 33008094)
- astaxanthine inhibits the reaction [LEPR gene mutant form results in increased expression of HOXA9 mRNA] (PMID 16964424)
- astaxanthine inhibits the reaction [LEPR gene mutant form results in increased expression of IDH1 mRNA] (PMID 16964424)
- astaxanthine inhibits the reaction [[Vehicle Emissions results in increased abundance of Particulate Matter] which results in decreased expression of IL10 mRNA] (PMID 33008094)
- astaxanthine inhibits the reaction [[Vehicle Emissions results in increased abundance of Particulate Matter] which results in increased expression of IL1B mRNA] (PMID 33008094)
- astaxanthine inhibits the reaction [[Vehicle Emissions results in increased abundance of Particulate Matter] which results in increased expression of IL6 mRNA] (PMID 33008094)
- astaxanthine inhibits the reaction [LEPR gene mutant form results in increased expression of ND6 mRNA] (PMID 16964424)
- astaxanthine inhibits the reaction [LEPR gene mutant form results in increased expression of NDUFA1 mRNA] (PMID 16964424)
- astaxanthine inhibits the reaction [LEPR gene mutant form results in increased expression of NDUFA5 mRNA] (PMID 16964424)
- astaxanthine inhibits the reaction [LEPR gene mutant form results in increased expression of NDUFC2 mRNA] (PMID 16964424)
- astaxanthine inhibits the reaction [LEPR gene mutant form results in increased expression of NDUFV2 mRNA] (PMID 16964424)
- astaxanthine inhibits the reaction [LEPR gene mutant form results in increased expression of NME2 mRNA] (PMID 16964424)
- astaxanthine inhibits the reaction [LEPR gene mutant form results in increased expression of PPP1CB mRNA] (PMID 16964424)
- astaxanthine inhibits the reaction [LEPR gene mutant form results in increased expression of PRDX1 mRNA] (PMID 16964424)
- astaxanthine inhibits the reaction [LEPR gene mutant form results in increased expression of RPS2 mRNA] (PMID 16964424)
- astaxanthine inhibits the reaction [LEPR gene mutant form results in increased expression of SOD1 mRNA] (PMID 16964424)
- astaxanthine inhibits the reaction [LEPR gene mutant form results in increased expression of SPP1 mRNA] (PMID 16964424)
- astaxanthine inhibits the reaction [LEPR gene mutant form results in increased expression of TGM2 mRNA] (PMID 16964424)
- astaxanthine inhibits the reaction [LEPR gene mutant form results in increased expression of TKT mRNA] (PMID 16964424)
- astaxanthine inhibits the reaction [LEPR gene mutant form results in increased expression of UBB mRNA] (PMID 16964424)
- astaxanthine inhibits the reaction [LEPR gene mutant form results in increased expression of UQCRB mRNA] (PMID 16964424)
- astaxanthine inhibits the reaction [LEPR gene mutant form results in increased expression of UQCRC2 mRNA] (PMID 16964424)
- astaxanthine inhibits the reaction [[Vehicle Emissions results in increased abundance of Particulate Matter] which results in increased phosphorylation of MAPK8 protein] (PMID 33008094)
- astaxanthine inhibits the reaction [[Vehicle Emissions results in increased abundance of Particulate Matter] which affects the localization of NFE2L2 protein] (PMID 33008094)
- astaxanthine inhibits the reaction [[Vehicle Emissions results in increased abundance of Particulate Matter] which results in increased expression of NOS2 mRNA] (PMID 33008094)
- astaxanthine inhibits the reaction [[Vehicle Emissions results in increased abundance of Particulate Matter] which results in increased expression of NOS2 protein] (PMID 33008094)
- astaxanthine inhibits the reaction [[Vehicle Emissions results in increased abundance of Particulate Matter] which results in increased expression of PTGS2 mRNA] (PMID 33008094)
- astaxanthine inhibits the reaction [[Vehicle Emissions results in increased abundance of Particulate Matter] which results in increased expression of TLR2 mRNA] (PMID 33008094)
- astaxanthine inhibits the reaction [[Vehicle Emissions results in increased abundance of Particulate Matter] which results in increased expression of TLR4 mRNA] (PMID 33008094)
- astaxanthine inhibits the reaction [[Vehicle Emissions results in increased abundance of Particulate Matter] which results in increased expression of TNF mRNA] (PMID 33008094)
- astaxanthine inhibits the reaction [[Vehicle Emissions results in increased abundance of Particulate Matter] which results in increased expression of TREM2 mRNA] (PMID 33008094)

Effects on cell and tissue processes:
- astaxanthine inhibits the reaction [[Vehicle Emissions results in increased abundance of Particulate Matter] which results in decreased cellular metabolic process], in Microglia, Cell Line (PMID 33008094)
- astaxanthine affects cholesterol metabolic process, in Serum (PMID 33132140)
- [astaxanthine affects cholesterol metabolic process] which results in decreased abundance of Cholesterol, in Serum (PMID 33132140)
- [astaxanthine affects cholesterol metabolic process] which results in decreased abundance of Cholesterol, LDL, in Serum (PMID 33132140)
- [astaxanthine affects cholesterol metabolic process] which results in increased abundance of Cholesterol, HDL, in Serum (PMID 33132140)
- astaxanthine inhibits the reaction [[[Vehicle Emissions results in increased abundance of Particulate Matter] which results in increased detection of oxidative stress] which results in increased abundance of Nitrites], in Microglia, Cell Line (PMID 33008094)
- astaxanthine results in decreased ferroptosis, in Lens, Crystalline (PMID 37648051)
- astaxanthine inhibits the reaction [[Vehicle Emissions results in increased abundance of Particulate Matter] which results in increased microglial cell activation], in Microglia, Cell Line (PMID 33008094)
- astaxanthine affects nitric oxide metabolic process, in Testis (PMID 33132140)
- [astaxanthine affects nitric oxide metabolic process] which results in decreased abundance of Nitric Oxide, in Testis (PMID 33132140)
- astaxanthine inhibits the reaction [Cyclophosphamide results in increased response to oxidative stress], in Liver (PMID 19539803)
- astaxanthine results in increased spermatogenesis, in Semen (PMID 33132140)
- astaxanthine results in increased sperm motility, in Semen (PMID 33132140)
- astaxanthine results in increased superoxide dismutase activity, in Testis (PMID 33132140)
- astaxanthine affects triglyceride metabolic process, in Serum (PMID 33132140)
- [astaxanthine affects triglyceride metabolic process] which results in decreased abundance of Triglycerides, in Serum (PMID 33132140)
